Candidate Homo sapiens genes, from OCR of the figure and alias matching: IL1B, TNF, MPO, FAS, MYD88, IL4, MIR378A, HMGB1, SOCS1, PDK1, MTOR, BAD

Caption: Role of exosomes derived from serum in sepsis. (A) serum exosomes can promote differentiation, proliferation and chemotaxis of T cell via pro-inflammatory cytokines, GM-CSF and chemokines separately, while play the opposite role through PD1/PDL1 pathway. In addition, exosomes may attenuate T cell apoptosis through miR-7-5p-mediated inhibition of caspase. However, exosomes may also induce T cell apoptosis via FasL/Fas signaling pathway. (B) serum exosomes promote macrophage migration, proliferation and M1 polarization through multiple miRNAs-mediated signaling pathways. (C) Platelet exosomes induce excessive NETs formation through Akt/mTOR autophagy pathway.
Paper: Exosome: The Regulator of the Immune System in Sepsis. Peng Qiu, et al. Front Pharmacol. 2021;12:671164. PMC8113812, F3
Pathway figure: Role of exosomes derived from serum in sepsis
